Organism: Escherichia coli K-12 MG1655
Source: ECMDB

## Proteins
Fructoselysine 6-phosphate deglycase (frlB, b3371, P0AC00); Fructoselysine kinase (frlD, b3374, P45543); Protein frlC (frlC, b4474, P45541)

## Metabolites
ADP; Adenosine triphosphate; Fructoselysine; Fructoselysine-6-phosphate; Hydrogen ion; L-Lysine; Water

Pathway: Fructoselysine and Psicoselysine Degradation (PW002049)